# Guanine nucleotide-binding protein subunit beta-4 (gene GNB4, UniProt Q9HAV0, HMDBP08401, locus 3q26.33); also called Transducin beta chain 4

Organism: Homo sapiens
General function: Involved in signal transducer activity
Specific function: Guanine nucleotide-binding proteins (G proteins) are involved as a modulator or transducer in various transmembrane signaling systems. The beta and gamma chains are required for the GTPase activity, for replacement of GDP by GTP, and for G protein- effector interaction
Domains: WD40 (PF00400)

## Associated metabolites
Guanosine triphosphate; Guanosine diphosphate; Guanosine monophosphate

## References
PMID 14702039, PMID 15489334, PMID 11842130